The Mitosomal β-Barrel Outer Membrane Protein of 30 kDa (MBOMP30) Family (TC 9.B.233)
============================================================

Transporter Classification Database family. Class 9: Incompletely Characterized Transport Systems; subclass 9.B: Putative transport proteins.

The Mitosomal β-Barrel Outer Membrane Protein of 30 kDa (MBOMP30) Family Entamoeba possess a highly divergent mitochondrion-related organelle known as the mitosome. Santos et al. 2015 described the Mitosomal β-barrel Outer Membrane Protein of 30 kDa (MBOMP30). MBOMP30 has a predominant β-sheet structure with 8 or 10 predicted β-strands. Localization to Entamoeba histolytica mitosomal outer membranes was demonstrated. The deletion of the putative C-terminal β-signal, a sequence believed to guide β-barrel outer membrane protein (BOMP) assembly, did not affect membrane integration but abolished the formation of a ~240 kDa complex. MBOMP30 represents the seventh subclass of eukaryotic BOMPs discovered as of 2015 and lacks detectable homologs outside Entamoeba.